# Deltavirus delta antigen
KEGG ortholog K27801
Symbol: HDAg

Pathways:
- Virion - Hepatitis viruses (map03272)

Functional classification:
- KEGG Orthology (KO) > Brite Hierarchies > Viral protein families > Viral proteins
- Viral proteins > -ssRNA viruses > Hepatitis D virus (Hepatitis delta virus)

References:
- Wang YC et al. The C-terminal sequence of the large hepatitis delta antigen is variable but retains the ability to bind clathrin. Virol J 6:31 (2009) doi:10.1186/1743-422X-6-31
- Macnaughton TB and Lai MM. Large hepatitis delta antigen is not a suppressor of hepatitis delta virus RNA synthesis once RNA replication is established. J Virol 76:9910-9 (2002) doi:10.1128/jvi.76.19.9910-9919.2002
- Alves C et al. Intrinsic disorder and oligomerization of the hepatitis delta virus antigen. Virology 407:333-40 (2010) doi:10.1016/j.virol.2010.08.019
